A KEGG ortholog group

[Pathways]
Chemokine signaling pathway (map04062)
Dopaminergic synapse (map04728)
Non-alcoholic fatty liver disease (map04932)
Shigellosis (map05131)

[Functional classification]
KEGG Orthology (KO) > Brite Hierarchies > Protein families: metabolism > Protein kinases
Enzymes > 2. Transferases > 2.7  Transferring phosphorus-containing groups > 2.7.11  Protein-serine/threonine kinases > 2.7.11.26  tau-protein kinase
Protein kinases > Serine/threonine kinases: CMGC group > GSK family [OT]

Name of this ortholog: glycogen synthase kinase 3 alpha
KEGG ortholog K08822
Symbol: GSK3A
EC: 2.7.11.26

[Genes in model organisms]
Homo sapiens (human): GSK3A
Mus musculus (house mouse): Gsk3a
Rattus norvegicus (rat): Gsk3a
Danio rerio (zebrafish): gsk3ab, gsk3aa

[Cross-references]
GO: 0050321

[References]
Rayasam GV et al. Glycogen synthase kinase 3: more than a namesake. Br J Pharmacol 156:885-98 (2009) doi:10.1111/j.1476-5381.2008.00085.x
